Automatic matches of the figure's words to Homo sapiens gene names (unchecked): ATF6, EIF2A, XBP1
Automatic matches of the figure's words to Mus musculus gene names (unchecked): Atf6, Eif2a, Xbp1

Caption: Flowchart showing the induction of ER stress and its physiological outcomes during coronavirus infection. The integrated stress response pathways (including PERK) trigger translation shutdown and modulate apoptosis. The ATF6 pathway enhances the ER folding capacity, and the IRE1 pathway affects both ER folding and apoptosis induction. Pointed arrows indicate activation. The dotted line suggests uncharacterized function of GCN2 and HRI during coronavirus infection.
Paper: Coronavirus infection, ER stress, apoptosis and innate immunity. To S. Fung, et al. Front Microbiol. 2014;5:296. PMC4060729, F2
Pathway figure: Flowchart showing the induction of ER stress and its physiological outcomes during coronavirus infection
